MNXR186439: lysine carboxypeptidase

Reaction: Peptides-holder (MNXM1091371) + a basic amino acid (MNXM5634) = Proteins-Basic-C-terminal-Amino-Acids (MNXM1091400) + H2O (WATER)
Not balanced or not checked.
Compounds:
- Peptides-holder (MNXM1091371; seedM:cpd36163), C2H3NO2*2, charge 0, SMILES [*][NH2+][C@@H]([*])C(=O)[O-]
- a basic amino acid (MNXM5634; metacycM:Basic-Amino-Acids), C2H4NO2*, charge 0, SMILES [*][C@H]([NH3+])C(=O)[O-]
- Proteins-Basic-C-terminal-Amino-Acids (MNXM1091400; seedM:cpd36410), C4H5N2O3*3, charge 0, SMILES [*][NH2+][C@@H]([*])C(=O)N[C@@H]([*])C(=O)[O-]
- H2O (WATER; mnx:WATER), H2O, charge 0, SMILES [H]O[H]
EC numbers: 3.4.17.3 (lysine carboxypeptidase)

The same reaction in each source database:
- ModelSEED rxn45688: H2O + Proteins-Basic-C-terminal-Amino-Acids = Basic-Amino-Acids + Peptides-holder
